Candidate Homo sapiens genes, from OCR of the figure and alias matching: CDKN2A, BRAF, CDK4, MDM2

Caption: The CDKN2A locus codes for the tumor suppressors p16 and ARF that regulate cell cycle progression, DNA repair and cell invasion via activating pRb, and the p53 pathway via inhibiting the activity of MDM2, respectively. Mutations or deletions of the CDKN2A gene result in altered MMPs/TIMPs and/or uPA/uPAR/PAI-1 expression and activity, which in turn lead to tumor cell invasion. The Ras gene is important for regulating the ERK activity, and hence expression of MMPs and uPA/uPAR. An activating mutation in the Ras gene can result in uncontrolled activity of MMPs and the urokinase system, which can lead to increased melanoma invasion. Blockade of PCs activity can reduce the expression and/or generation of active MMPs, uPA and uPAR leading to reduced tumor cells invasiveness. The asterisks indicate altered genes.
Paper: Inhibition of the Proprotein Convertases Represses the Invasiveness of Human Primary Melanoma Cells with Altered p53, CDKN2A and N-Ras Genes. Claude Lalou, et al. PLoS One. 2010;5(4):e9992. PMC2852400, F7
Pathway figure: Inhibition of the Proprotein Convertases Represses the Invasiveness of Human Primary Melanoma Cells with Altered p53, CDKN2A and N-Ras Genes
